RHEA:44980: butanoyl-CoA + (R)-carnitine = O-butanoyl-(R)-carnitine + CoA

Left side:
- butanoyl-CoA [butyryl-CoA(4−)]: CHEBI:57371; formula C25H38N7O17P3S, charge -4; SMILES CCCC(=O)SCCNC(=O)CCNC(=O)[C@H](O)C(C)(C)COP(=O)([O-])OP(=O)([O-])OC[C@H]1O[C@@H](n2cnc3c(N)ncnc32)[C@H](O)[C@@H]1OP(=O)([O-])[O-]
- (R)-carnitine: CHEBI:16347; formula C7H15NO3, charge 0; SMILES C[N+](C)(C)C[C@H](O)CC(=O)[O-]
Right side:
- O-butanoyl-(R)-carnitine [O-butanoyl-L-carnitine]: CHEBI:21949; formula C11H21NO4, charge 0; SMILES CCCC(=O)O[C@H](CC(=O)[O-])C[N+](C)(C)C
- CoA [coenzyme A(4−)]: CHEBI:57287; formula C21H32N7O16P3S, charge -4; SMILES CC(C)(COP(=O)([O-])OP(=O)([O-])OC[C@H]1O[C@@H](n2cnc3c(N)ncnc32)[C@H](O)[C@@H]1OP(=O)([O-])[O-])[C@@H](O)C(=O)NCCC(=O)NCCS
Reaction SMILES (left to right): CCCC(=O)SCCNC(=O)CCNC(=O)[C@H](O)C(C)(C)COP(=O)([O-])OP(=O)([O-])OC[C@H]1O[C@@H](N2C=NC3=C2N=CN=C3N)[C@H](O)[C@@H]1OP(=O)([O-])[O-].C[N+](C)(C)C[C@H](O)CC(=O)[O-]>>CCCC(=O)O[C@H](CC(=O)[O-])C[N+](C)(C)C.CC(C)(COP(=O)([O-])OP(=O)([O-])OC[C@H]1O[C@@H](N2C=NC3=C2N=CN=C3N)[C@H](O)[C@@H]1OP(=O)([O-])[O-])[C@@H](O)C(=O)NCCC(=O)NCCS
Status: approved, chemically balanced.
Specific form of: a fatty acyl-CoA + (R)-carnitine = a fatty acyl-L-carnitine + CoA (RHEA:78751)

Enzymes curated in Swiss-Prot (4 proteins, 4 organisms):
- Homo sapiens (Human): CRAT, Carnitine O-acetyltransferase (P43155; physiological direction left-to-right; experimental; PMID:23485643)
- Columba livia (Rock dove): CRAT, Carnitine O-acetyltransferase (P52826; physiological direction left-to-right; by similarity)
- Mus musculus (Mouse): Crat, Carnitine O-acetyltransferase (P47934; physiological direction left-to-right; by similarity)
- Rattus norvegicus (Rat): Crat, Carnitine O-acetyltransferase (Q704S8; physiological direction left-to-right; by similarity)

Literature: PMID:23485643
